MNXR146907: acyl-CoA:NAD+ trans-2-oxidoreductase

Reaction: NADH + trans-2,3-Dehydroacyl-CoA = Acyl-CoA + NAD(+)
Not balanced or not checked.
Compounds:
- NADH (MNXM10; chebi:57945), C21H27N7O14P2, charge -2, SMILES NC(=O)C1=CN([C@@H]2O[C@H](COP(=O)([O-])OP(=O)([O-])OC[C@H]3O[C@@H](N4C=NC5=C4N=CN=C5N)[C@H](O)[C@@H]3O)[C@@H](O)[C@H]2O)C=CC1
- trans-2,3-Dehydroacyl-CoA (MNXM728528; keggC:C00658), C24H37N7O17P3S*, charge 0, SMILES [*]/C=C/C(=O)SCCNC(=O)CCNC(=O)[C@H](O)C(C)(C)COP(=O)(O)OP(=O)(O)OC[C@H]1O[C@@H](N2C=NC3=C2N=CN=C3N)[C@H](O)[C@@H]1OP(=O)(O)O
- Acyl-CoA (MNXM729259; keggC:C00040), C22H35N7O17P3S*, charge 0, SMILES [*]C(=O)SCCNC(=O)CCNC(=O)[C@H](O)C(C)(C)COP(=O)(O)OP(=O)(O)OC[C@H]1O[C@@H](N2C=NC3=C2N=CN=C3N)[C@H](O)[C@@H]1OP(=O)(O)O
- NAD(+) (MNXM8; chebi:57540), C21H26N7O14P2, charge -1, SMILES NC(=O)C1=CC=C[N+]([C@@H]2O[C@H](COP(=O)([O-])OP(=O)([O-])OC[C@H]3O[C@@H](N4C=NC5=C4N=CN=C5N)[C@H](O)[C@@H]3O)[C@@H](O)[C@H]2O)=C1
EC numbers: 1.3.1.44 (trans-2-enoyl-CoA reductase (NAD(+)))

The same reaction in each source database:
- KEGG R00384 (acyl-CoA:NAD+ trans-2-oxidoreductase): Acyl-CoA + NAD+ <=> trans-2,3-Dehydroacyl-CoA + NADH + H+
